References for The Glycosylphosphatidylinositol-anchored Protein (GPI-AP) Family (TC 9.A.71)
============================================================

Smrz, D., L. Dráberová, and P. Dráber. (2007). Non-apoptotic phosphatidylserine externalization induced by engagement of glycosylphosphatidylinositol-anchored proteins. J. Biol. Chem. 282: 10487-10497.